Glycerol-3-phosphate acyltransferase 2, mitochondrial (gene GPAT2, UniProt Q6NUI2, HMDBP10627, locus 2q11.1); also called GPAT-2, xGPAT1

Organism: Homo sapiens
Type: enzyme
EC: 2.3.1.15, 2.3.1.51
Location: Multi-pass membrane protein; Mitochondrion outer membrane
General function: Involved in acyltransferase activity
Specific function: Esterifies acyl-group from acyl-ACP to the sn-1 position of glycerol-3-phosphate, an essential step in glycerolipid biosynthesis (By similarity).

Reactions
Acyl-CoA+Glycerol 3-phosphate = Coenzyme A+1-acyl-sn-glycerol 3-phosphate (experimental data; R00851)
Acyl-[acyl-carrier protein] + Glycerol 3-phosphate = 1-Acyl-sn-glycerol 3-phosphate + Acyl-carrier protein (experimental data; R09380)

Pathways
CDP-diacylglycerol biosynthesis; Glycerolipid metabolism (map00561); Glycerophospholipid metabolism (map00564)

Associated metabolites
Glycerol 3-phosphate; Palmityl-CoA; Heptadecanoyl CoA; Stearoyl-CoA; Eicosanoyl-CoA; Acetyl-CoA; Propionyl-CoA; Butyryl-CoA; Pentanoyl-CoA; Heptanoyl-CoA; Octanoyl-CoA; Nonanoyl-CoA; Decanoyl-CoA (n-C10:0CoA); Undecanoyl-CoA; Lauroyl-CoA; Tetracosanoyl-CoA; Crotonoyl-CoA; Glutaconyl-CoA; trans-2-Hexenoyl-CoA; (2E)-Octenoyl-CoA; (2E)-Decenoyl-CoA; (2E)-Tetradecenoyl-CoA; 3Z-dodecenoyl-CoA; (2E)-Dodecenoyl-CoA; Isobutyryl-CoA; 2-Methylhexanoyl-CoA; Isovaleryl-CoA; Pristanoyl-CoA; 2-Methylbutyryl-CoA; Acrylyl-CoA; (2E)-Hexadecenoyl-CoA; trans-Octadec-2-enoyl-CoA; Hexanoyl-CoA; Coenzyme A

Gene Ontology
Biological process: small molecule metabolic process; phosphatidic acid biosynthetic process; triglyceride biosynthetic process; CDP-diacylglycerol biosynthetic process; glycerol-3-phosphate metabolic process
Cellular component: mitochondrial outer membrane; integral to membrane
Function: catalytic activity; transferase activity, transferring acyl groups; transferase activity, transferring acyl groups other than amino-acyl groups; acyltransferase activity; transferase activity
Molecular function: glycerol-3-phosphate O-acyltransferase activity
Process: metabolic process

References
PMID 14702039, PMID 15489334